1-naphthylethyl-6,7-dihydroxy-1,2,3,4-tetrahydroisoquinoline
Mus musculus, Comparative Toxicogenomics Database, MeSH C471009

Interactions in context:
- 1-naphthylethyl-6,7-dihydroxy-1,2,3,4-tetrahydroisoquinoline inhibits the reaction [[Lipopolysaccharides co-treated with IFNG protein] results in increased expression of NOS2 mRNA] (PMID 12527339)
- 1-naphthylethyl-6,7-dihydroxy-1,2,3,4-tetrahydroisoquinoline inhibits the reaction [[Lipopolysaccharides co-treated with IFNG protein] results in increased expression of TNF mRNA] (PMID 12527339)
- [1-naphthylethyl-6,7-dihydroxy-1,2,3,4-tetrahydroisoquinoline results in decreased phosphorylation of and results in decreased degradation of NFKBIA protein] which results in decreased activity of RELA protein (PMID 12527339)
- 1-naphthylethyl-6,7-dihydroxy-1,2,3,4-tetrahydroisoquinoline affects the localization of and results in decreased activity of RELA protein (PMID 12527339)
